A compound

Properties
  Formula: C36H48N2O10
  Exact mass: 668.3309
  Mol weight: 668.77

Classification
  Phytochemical compounds > Alkaloids > Alkaloids derived by amination reactions > Terpenoid alkaloids

This compound is Lycaconitine.
KEGG compound C08696

Cross-references
  CAS: 25867-19-0
  PubChem: 10889
  ChEBI: 6587
  KNApSAcK: C00001652
  J-GLOBAL: J245.951E
